Ortholog: formate transporter
KEGG ortholog K06212
Symbol: focA

Functional classification:
- KEGG Orthology (KO) > Brite Hierarchies > Protein families: signaling and cellular processes > Transporters
- Transporters > Other transporters > Pores ion channels

Genes in model organisms:
- Escherichia coli K-12 MG1655: focA

Cross-references:
- COG: COG2116
- GO: 0015499
- TC: 1.A.16.1.1 1.A.16.1.3

References:
- Suppmann B and Sawers G. Isolation and characterization of hypophosphite--resistant mutants of Escherichia coli: identification of the FocA protein, encoded by the pfl operon, as a putative formate transporter. Mol Microbiol 11:965-82 (1994) PMID:8022272
